EC 3.1.13.2: exoribonuclease H (BRENDA) (part 3 of 5)
Reaction: 3'-end directed exonucleolytic cleavage of viral RNA-DNA hybrid

Takada, K.; Bermingham, A.; OKeefe, B.R.; Wamiru, A.; Beutler, J.A.; Le Grice, S.F.; Lloyd, J.; Gustafson, K.R.; McMahon, J.B. An HIV RNase H inhibitory 1,3,4,5-tetragalloylapiitol from the African plant Hylodendron gabunensis (2007), J. Nat. Prod., 70, 1647-1649.
Organisms: Human immunodeficiency virus 1, Human immunodeficiency virus 2
Protein: i.e. HIV-1 [Human immunodeficiency virus 1]; i.e. HIV-2 [Human immunodeficiency virus 2]
Natural substrates and products: the RNase H function of HIV RT is required to effectively incorporate viral genetic information into the host cell genome [Human immunodeficiency virus 1, Human immunodeficiency virus 2]
Substrates and products: DNA-RNA hybrid + H2O -> ? (RNase H specifically hydrolyzes the RNA strand of a RNA/DNA heteroduplex, the ribonuclease H hydrolytic activity is part of the reverse transcriptase) [Human immunodeficiency virus 1, Human immunodeficiency virus 2]
Inhibitors (-): 1,3,4,5-tetragalloylapiitol (isolated from the aqueous extract of leaves of the plant Hylodendron gabunensis) [Human immunodeficiency virus 1, Human immunodeficiency virus 2]; natural product extracts screening for detection of inhibitors specific for HIV-1 RNase H [Human immunodeficiency virus 1]; natural product extracts screening for detection of inhibitors specific for HIV-2 RNase H [Human immunodeficiency virus 2]
IC50: 0.00013 mM for 1,3,4,5-tetragalloylapiitol (25°C) [Human immunodeficiency virus 2]; 0.00024 mM for 1,3,4,5-tetragalloylapiitol (25°C) [Human immunodeficiency virus 1]
Temperature optimum: 25 °C (assay at) [Human immunodeficiency virus 1, Human immunodeficiency virus 2]
Application: drug development (HIV-1 RNase H is an attractive molecular target for developing anti-HIV agents for potential chemotherapeutic applications) [Human immunodeficiency virus 1]; drug development (HIV-2 RNase H is an attractive molecular target for developing anti-HIV agents for potential chemotherapeutic applications) [Human immunodeficiency virus 2]
Names used: RNase H [Human immunodeficiency virus 1, Human immunodeficiency virus 2]

Dat, N.T.; Bae, K.; Wamiru, A.; McMahon, J.B.; Le Grice, S.F.; Bona, M.; Beutler, J.A.; Kim, Y.H. A dimeric lactone from Ardisia japonica with inhibitory activity for HIV-1 and HIV-2 ribonuclease H (2007), J. Nat. Prod., 70, 839-841.
Organisms: Human immunodeficiency virus 1, Human immunodeficiency virus 2
Protein: i.e. HIV-1 [Human immunodeficiency virus 1]; i.e. HIV-2 [Human immunodeficiency virus 2]
Metals and ions: Mg2+ [Human immunodeficiency virus 1, Human immunodeficiency virus 2]
Inhibitors (-): ardimerin digallate (a Ardisia japonica dimeric lactone, structure determination by NMR spectrometry) [Human immunodeficiency virus 1, Human immunodeficiency virus 2]
IC50: 0.0011 mM for ardimerin digallate (pH 8.0, 22°C) [Human immunodeficiency virus 2]; 0.0015 mM for ardimerin digallate (pH 8.0, 22°C) [Human immunodeficiency virus 1]
pH optimum: 8 (assay at) [Human immunodeficiency virus 1, Human immunodeficiency virus 2]
Temperature optimum: 22 °C (assay at room temperature) [Human immunodeficiency virus 1, Human immunodeficiency virus 2]
Names used: ribonuclease H [Human immunodeficiency virus 1, Human immunodeficiency virus 2]; RNase H [Human immunodeficiency virus 1, Human immunodeficiency virus 2]

Lim, D.; Gregorio, G.G.; Bingman, C.; Martinez-Hackert, E.; Hendrickson, W.A.; Goff, S.P. Crystal structure of the moloney murine leukemia virus RNase H domain (2006), J. Virol., 80, 8379-8389.
Organisms: Moloney murine leukemia virus
Protein: i.e. Mo-MLV
Reaction and mechanism: 3'-end directed exonucleolytic cleavage of viral RNA-DNA hybrid (RNase H domain structure and mechanism of catalysis)
Natural substrates and products: RNA/DNA hybrid + H2O -> ?
Substrates and products: RNA/DNA hybrid + H2O -> ? (secondary structure and substrate binding, overview)
Metals and ions: Mg2+ (coordination of the magnesium ion within the catalytic core comprised of the highly conserved acidic residues D524, E562, and D583)
Variants: construction of a mutant Mo-MLV RNase H lacking the putative helix C, surface mapping and substrate binding determinants, overview
Subunits: surface charge mapping of the Mo-MLV structure reveals a high density of basic charges on one side of the enzyme, secondary structure and substrate binding, overview, structure comparisons, overview
Crystal structure: purified recombinant mutant Mo-MLV RNase H lacking the putative helix C complexed with the DNA/RNA hybrid substrate, DELTAC monomers and dimers, equilibration against a reservoir solution of 30% PEG 4000 and 0.2 M ammonium sulfate, protein solution, containing 7-10 mg/ml, 10 mM HEPES, pH 7.0, 150 mM NaCl, 5 mM DTT, and 0.1 mM EDTA, is mixed with reservoir solution at pH 5.2-6.0, DELTAC monomer crystallization fails to yield single, large crystals, DELTAC monomer crystals are soaked in 15% PEG 4000, 20% PEG 400, 0.1 M ammonium sulfate, 150 mM NaCl, 1% 2-propanol, 1.25% PEG MME 550, 5 mM MES, pH 6.5, and 0.5 mM zinc sulfate for 5 min, X-ray diffractions tructure determination and analysis at 1.6 A resolution, modelling
Cloning: expression of wild-type and mutant enzymes, containing a Factor Xa cleavage site and a GST-tag, in Escherichia coli strain BL21(DE3)
Purification: recombinant wild-type and mutant enzymes, containing a Factor Xa cleavage site and a GST-tag, from Escherichia coli strain BL21(DE3) by glutathione affinity chromatograpy and by cleavage through Factor Xa, followed by anion and cation exchang chromatography, and gel filtration
Names used: RNase H

Wang, J.; Dykes, C.; Domaoal, R.A.; Koval, C.E.; Bambara, R.A.; Demeter, L.M. The HIV-1 reverse transcriptase mutants G190S and G190A, which confer resistance to non-nucleoside reverse transcriptase inhibitors, demonstrate reductions in RNase H activity and DNA synthesis from tRNALys,3 that correlate with reductions in replication effciciency (2006), Virology, 348, 462-474.
Organisms: Human immunodeficiency virus 1
Inhibitors (-): efavirenz a non-nucleoside reverse transcriptase inhibitor
Variants: G190A site-directed mutagenesis, the mutation confers resistance to non-nucleoside reverse transcriptase inhibitors, and leads to reduced RNase H activity of the reverse transcriptase and to reduced DNA synthesis from tRNALys,3 that correlate with reductions in replication efficiency, the mutant shows reduced fitness compared to the wild-type enzyme; G190S site-directed mutagenesis, the mutation confers resistance to non-nucleoside reverse transcriptase inhibitors, and leads to reduced RNase H activity of the reverse transcriptase and to reduced DNA synthesis from tRNALys,3 that correlate with reductions in replication efficiency, the mutant shows highly reduced fitness compared to the wild-type enzyme; K103N site-directed mutagenesis, the mutation confers resistance to non-nucleoside reverse transcriptase inhibitors, and leads to reduced RNase H activity of the reverse transcriptase and to reduced DNA synthesis from tRNALys,3 that correlate with reductions in replication efficiency, the mutant shows a fitness similar to the wild-type enzyme
Names used: RNase H
Organism: i.e. HIV-1

Schultz, S.J.; Champoux, J.J. RNase H activity: structure, specificity, and function in reverse transcription (2008), Virus Res., 134, 86-103.
Organisms: Human immunodeficiency virus 1, Moloney murine leukemia virus
Protein: gag-pol (P03366) (gag-pol (P03366): i.e. HIV-1) [Human immunodeficiency virus 1]; gag-pol (P03355) (i.e. MoMLV) [Moloney murine leukemia virus]
Reaction and mechanism: 3'-end directed exonucleolytic cleavage of viral RNA-DNA hybrid (RNase H utilizes a two-metal ion mechanism of catalysis, the first metal ion A activates the nucleophilic water molecule and the second metal ion B, possibly in conjunction with metal ion A, stabilizes the transition state intermediate, catalytic residues are Asp443, Glu478, Asp498 and Asp549, substrate interactions, reaction mechanism and cleavage mode, overview) [Human immunodeficiency virus 1]; 3'-end directed exonucleolytic cleavage of viral RNA-DNA hybrid (RNase H utilizes a two-metal ion mechanism of catalysis, the first metal ion A activates the nucleophilic water molecule and the second metal ion B, possibly in conjunction with metal ion A, stabilizes the transition state intermediate, substrate interactions, reaction mechanism and cleavage mode, overview) [Moloney murine leukemia virus]
Natural substrates and products: mutations in reverse transcriptase outside of the polymerase domain may have clinical significance in resistance to nucleoside analog RT inhibitors, i.e. NRTIs [Moloney murine leukemia virus, Human immunodeficiency virus 1]; retroviral RNases H display three different modes of cleavage: internal, DNA 3' end-directed, and RNA 5' end-directed [Moloney murine leukemia virus, Human immunodeficiency virus 1]
Substrates and products: DNA-RNA hybrid + H2O -> ? [Moloney murine leukemia virus, Human immunodeficiency virus 1]; DNA/DNA + H2O -> ? (RNase H catalysis by the retroviral enzyme appears to involve a two-metal ion mechanism. Unlike cellular RNases H, the retroviral RNase H displays three different modes of cleavage: internal, 3'-end-DNA-directed, and 5'-end-RNA-directed, all three modes of cleavage appear to have essential roles in reverse transcription, overview, cleavage site selection modelling, RNase H activities of human retroviral reverse transcriptases preferentially cleave between two ribonucleotide residues in an RNA chain, and between the penultimate and last ribonucleotide of an extended RNA primer rather than precisely at the RNA-DNA junction, overview) [Human immunodeficiency virus 1]; DNA/DNA + H2O -> ? (RNase H catalysis by the retroviral enzyme appears to involve a two-metal ion mechanism. Unlike cellular RNases H, the retroviral RNase H displays three different modes of cleavage: internal, 3'-end-DNA-directed, and 5'-end-RNA-directed, all three modes of cleavage appear to have essential roles in reverse transcription, overview, RNase H activities of murine retroviral reverse transcriptases preferentially cleave between two ribonucleotide residues in an RNA chain, and between the penultimate and last ribonucleotide of an extended RNA primer rather than precisely at the RNA-DNA junction) [Moloney murine leukemia virus]; the polymerization-dependent RNase H activity is insufficient to completely degrade the genomic template during minus-strand synthesis, pausing by reverse transcriptase during transcription promotes RNase H cleavages and facilitates strand transfers, overview, cleavage site selection modelling, overview, the isolated MoMLV RNase H domain retains enzymatic activity, but is unable to carry out specific cleavages such as removal of the tRNA or PPT primers in vitro, cleavage specificity of RNase H, overview [Moloney murine leukemia virus]; the polymerization-dependent RNase H activity is insufficient to completely degrade the genomic template during minus-strand synthesis, pausing by reverse transcriptase during transcription promotes RNase H cleavages and facilitates strand transfers, the isolated RNase H domain of HIV-1 is inactive, but nuclease activity is reconstituted by introducing the p51 subunit, by adding the thumb and connection subdomains, or by various N-terminal fusions on the RNase H domain, cleavage specificity of RNase H, overview [Human immunodeficiency virus 1]; RNA/DNA hybrid + H2O -> ? (i.e. 18 nucleotide 3'-fluorescein-labeled RNA annealed to a complementary 18 nucleotide 5'-dabsyl-modified DNA, RNase H catalysis by the retroviral enzyme appears to involve a two-metal ion mechanism. Unlike cellular RNases H, the retroviral RNase H displays three different modes of cleavage: internal, 3'-end-DNA-directed, and 5'-end-RNA-directed, all three modes of cleavage appear to have essential roles in reverse transcription, overview, substrate binding structure, overview) [Human immunodeficiency virus 1]; RNA/DNA hybrid + H2O -> ? (RNase H catalysis by the retroviral enzyme appears to involve a two-metal ion mechanism. Unlike cellular RNases H, the retroviral RNase H displays three different modes of cleavage: internal,3'-end-DNA-directed, and 5'-end-RNA-directed, all three modes of cleavage appear to have essential roles in reverse transcription, overview) [Moloney murine leukemia virus]
Metals and ions: Mg2+ [Moloney murine leukemia virus]; Mg2+ (a single ion is bound at the RNase H active site) [Human immunodeficiency virus 1]
Inhibitors (-): 3'-azido-3'-deoxythymidine (a nucleoside analog RT inhibitor) [Human immunodeficiency virus 1, Moloney murine leukemia virus]; one potential class of RNase H inhibitors involves drugs that alter the interactions between the RNase H domain and substrate or that alter the alignment of substrate in the RNase H active site [Human immunodeficiency virus 1, Moloney murine leukemia virus]; non-nucleoside reverse transcriptase inhibitors (i.e. NNRTIs, the association of an NNRTI with reverse transcriptase not only forms the NNRTI pocket, but also alters the relative positions of the RNase H and polymerase domains) [Human immunodeficiency virus 1]; non-nucleoside reverse transcriptase inhibitors (i.e. NNRTIs) [Moloney murine leukemia virus]; non-nucleotide or non-nucleoside reverse transcriptase inhibitor (NNRTI, non-competitive inhibitor that binds a hydrophobic pocket near the polymerase active site of the p66 subunit in HIV-1 reverse transcriptase) [Human immunodeficiency virus 1]; non-nucleotide or non-nucleoside reverse transcriptase inhibitor (targets the DNA polymerasec activity of reverse transcriptase. Non-competitive inhibitor that binds a hydrophobic pocket near the polymerase active site of the p66 subunit in HIV-1 reverse transcriptase) [Moloney murine leukemia virus]; nucleoside analog RT inhibitors (i.e. NRTIs, nucleoside analog RT inhibitors are non-competitive inhibitors that bind a hydrophobic pocket near the polymerase active site of the p66 subunit in HIV-1 reverse transcriptase) [Human immunodeficiency virus 1]; nucleoside analog RT inhibitors (i.e. NRTIs, nucleoside analog RT inhibitors are non-competitive inhibitors) [Moloney murine leukemia virus]; nucleotide or nucleoside reverse transcriptase inhibitor (NRTIs inhibit replication by competing with cellular dNTPs for incorporation into the nascent DNAchain; upon incorporation, the absence of a 3' hydroxyl group on the NRTI prevents additional synthesis and causes premature chain termination) [Human immunodeficiency virus 1]; nucleotide or nucleoside reverse transcriptase inhibitor (targets the DNA polymerasec activity of reverse transcriptase. NRTIs inhibit replication by competing with cellular dNTPs for incorporation into the nascent DNAchain; upon incorporation, the absence of a 3' hydroxyl group on the NRTI prevents additional synthesis and causes premature chain termination) [Moloney murine leukemia virus]
Variants: K103N (naturally occuring mutations leading to reduced RNase H activity and increased resistance of the reverse trancriptase to NRTIs) [Human immunodeficiency virus 1]; mutations in reverse transcriptase outside of the polymerase domain may have clinical significance in resistance to nucleoside analog RT inhibitors, NRTIs, e.g. 3'-azido-3'-deoxythymidine, mutations in the RNase H domain that decrease RNase H activity can increase the resistance of reverse transcriptase to NRTIs, overview [Moloney murine leukemia virus, Human immunodeficiency virus 1]; P236L (naturally occuring mutations leading to reduced RNase H activity and increased resistance of the reverse trancriptase to NRTIs) [Human immunodeficiency virus 1]; V106A (naturally occuring mutations leading to reduced RNase H activity and increased resistance of the reverse trancriptase to NRTIs) [Human immunodeficiency virus 1]; Y181C (naturally occuring mutations leading to reduced RNase H activity and increased resistance of the reverse trancriptase to NRTIs) [Human immunodeficiency virus 1]
Subunits: heterodimer [Human immunodeficiency virus 1]; monomer [Moloney murine leukemia virus]; viral RNase H domain structure including the RNase H primer grip and C-helix and loop structures, connection subdomain, overview [Human immunodeficiency virus 1]; viral RNase H domain structure, overview [Moloney murine leukemia virus]
Molecular weight: 76000 Da [Moloney murine leukemia virus]
Application: drug development (RNase H is an anti-viral target) [Moloney murine leukemia virus, Human immunodeficiency virus 1]; drug development (reverse transcriptase is a primary target for antiretroviral therapy of HIV-1 infected patients. While the vast majority of anti-virals are specific for the polymerase domain, the RNaseH activity of reverse transcriptase represents an excellent target for antiretroviral drugs as well) [Moloney murine leukemia virus, Human immunodeficiency virus 1]
Names used: RNase H [Moloney murine leukemia virus, Human immunodeficiency virus 1]; RNase H (domain of reverse transcriptase) [Moloney murine leukemia virus, Human immunodeficiency virus 1]

Wendeler, M.; Lee, H.F.; Bermingham, A.; Miller, J.T.; Chertov, O.; Bona, M.K.; Baichoo, N.S.; Ehteshami, M.; Beutler, J.; OKeefe, B.R.; Goette, M.; Kvaratskhelia, M.; Le Grice, S. Vinylogous ureas as a novel class of inhibitors of reverse transcriptase-associated ribonuclease H activity (2008), ACS Chem. Biol., 3, 635-644.
Organisms: Human immunodeficiency virus 1, Human immunodeficiency virus 2
Substrates and products: RNaseH assays are performed using an 18-nucleotide 3'-fluorescein-labeled RNA annealed to a complementary 18-nucleotide 5'-dabcyl-conjugated DNA. The increase in fluorescence as a result of RNase H hydrolysis is monitored with a Spectramax Gemini EM fluorescence spectrometer [Human immunodeficiency virus 1]
Inhibitors (-): 2-amino-5,6,7,8-tetrahydro-4H-cyclohepta[b]thiophene-3-carboxamide (NSC727447) [Human immunodeficiency virus 1, Human immunodeficiency virus 2]; beta-thujaplicinol [Human immunodeficiency virus 1, Human immunodeficiency virus 2]; manicol [Human immunodeficiency virus 1, Human immunodeficiency virus 2]; N-[3-(aminocarbonyl)-4,5-dimethyl-2-thienyl]-2-furancarboxamide (NSC727448) [Human immunodeficiency virus 1, Human immunodeficiency virus 2]
IC50: 0.002 mM for 2-amino-5,6,7,8-tetrahydro-4H-cyclohepta[b]thiophene-3-carboxamide (pH 8.0, 37°C) [Human immunodeficiency virus 1]; 0.0025 mM for 2-amino-5,6,7,8-tetrahydro-4H-cyclohepta[b]thiophene-3-carboxamide (pH 8.0, 37°C) [Human immunodeficiency virus 2]; 0.0032 mM for N-[3-(aminocarbonyl)-4,5-dimethyl-2-thienyl]-2-furancarboxamide (pH 8.0, 37°C) [Human immunodeficiency virus 1]; 0.005 mM for N-[3-(aminocarbonyl)-4,5-dimethyl-2-thienyl]-2-furancarboxamide (pH 8.0, 37°C) [Human immunodeficiency virus 2]; 0.0066 mM for 2-amino-5,6,7,8-tetrahydro-4H-cyclohepta[b]thiophene-3-carboxamide (wild-type, pH 8.0, 37°C) [Human immunodeficiency virus 1]; 0.02 mM for 2-amino-5,6,7,8-tetrahydro-4H-cyclohepta[b]thiophene-3-carboxamide (Y501F mutant, pH 8.0, 37°C) [Human immunodeficiency virus 1]; 0.0706 mM for 2-amino-5,6,7,8-tetrahydro-4H-cyclohepta[b]thiophene-3-carboxamide (Y501W mutant, pH 8.0, 37°C) [Human immunodeficiency virus 1]; 0.0896 mM for 2-amino-5,6,7,8-tetrahydro-4H-cyclohepta[b]thiophene-3-carboxamide (Y501Az-F mutant, pH 8.0, 37°C) [Human immunodeficiency virus 1]; 0.1967 mM for 2-amino-5,6,7,8-tetrahydro-4H-cyclohepta[b]thiophene-3-carboxamide (Y501Bp-F mutant, pH 8.0, 37°C) [Human immunodeficiency virus 1]
Variants: Y501Az-F (p-azido-L-phenylalanine (Az-F), site-directed mutagenesis, sensitivity of HIV-1 reverse transcriptase Tyr501 variants to NSC727447 inhibition tested) [Human immunodeficiency virus 1]; Y501Bp-F (p-benzoyl-L-phenylalanine, site-directed mutagenesis, sensitivity of HIV-1 reverse transcriptase Tyr501 variants to NSC727447 inhibition tested) [Human immunodeficiency virus 1]; Y501F (site-directed mutagenesis, sensitivity of HIV-1 reverse transcriptase Tyr501 variants to NSC727447 inhibition tested) [Human immunodeficiency virus 1]; Y501W (site-directed mutagenesis, sensitivity of HIV-1 reverse transcriptase Tyr501 variants to NSC727447 inhibition tested) [Human immunodeficiency virus 1]
Cloning: expressed in Escherichia coli [Human immunodeficiency virus 1]
Names used: reverse transcriptase-associated ribonuclease H [Human immunodeficiency virus 1, Human immunodeficiency virus 2]; ribonuclease H [Human immunodeficiency virus 1, Human immunodeficiency virus 2]; RNase H (domain of reverse transcriptase) [Human immunodeficiency virus 1, Human immunodeficiency virus 2]

Heinrich, J.; Mathur, S.; Matskevich, A.A.; Moelling, K. Oligonucleotide-mediated retroviral RNase H activation leads to reduced HIV-1 titer in patient-derived plasma (2009), AIDS, 23, 213-221.
Organisms: Human immunodeficiency virus 1
Natural substrates and products: retroviral RNase H is essential for viral replication
Activators (+): oligodeoxynucleotide (activation resulting in self-destruction of the virions)
Names used: retroviral RNase H

Ehteshami, M.; Goette, M. Effects of mutations in the connection and RNase H domains of HIV-1 reverse transcriptase on drug susceptibility (2008), AIDS Rev., 10, 224-235.
Organisms: Human immunodeficiency virus 1
Inhibitors (-): nonnucleoside reverse transcriptase inhibitor (NNRTI); nucleoside analog reverse transcriptase inhibitor (NRTI)
Variants: mutations in the C-terminus of HIV-1 reverse transcriptase, C-terminal reverse transcriptase mutations are resistant to both nucleoside analog reverse transcriptase inhibitor and nonnucleoside reverse transcriptase inhibitor. Other mutations are reviewed
Names used: RNase H (domain of HIV-1 reverse transcriptase)

Updegrove, T.; Wilf, N.; Sun, X.; Wartell, R.M. Effect of Hfq on RprA-rpoS mRNA pairing: Hfq-RNA binding and the influence of the 5 rpoS mRNA leader region (2008), Biochemistry, 47, 11184-11195.
Organisms: Escherichia coli
Names used: RNase H1

Pena, V.; Rozov, A.; Fabrizio, P.; Luehrmann, R.; Wahl, M.C. Structure and function of an RNase H domain at the heart of the spliceosome (2008), EMBO J., 27, 2929-2940.
Organisms: Saccharomyces cerevisiae
Protein: PRP8 (P33334)
Variants: D1853A (failure of D1853A and R1937A mutants of scPrp8 to grow on 5-fluoroorotic acid plates, lethal mutation); D1853N (cell viability assay monitoring the effects of exchanging invariant Prp8 residues D1853, D1854, T1855, T1936 and R1937 as indicated. After selection of clones, the culture and serial dilutions are spotted and grown at the temperatures 16, 25, 30, and 37°C for 2 days); D1854A (cell viability assay monitoring the effects of exchanging invariant Prp8 residues D1853, D1854, T1855, T1936 and R1937 as indicated. After selection of clones, the culture and serial dilutions are spotted and grown at the temperatures 16, 25, 30, and 37°C for 2 days); D1854N (cell viability assay monitoring the effects of exchanging invariant Prp8 residues D1853, D1854, T1855, T1936 and R1937 as indicated. After selection of clones, the culture and serial dilutions are spotted and grown at the temperatures 16, 25, 30, and 37°C for 2 days); E1960K (mutant of prp8-101); K1864E (prp8-D143, that suppress second-step defects in the 5'splice site, 3'splice site or branch point sequence map to the present Prp8 region); all mutants are associated with dramatic growth defects and produced both cold- and temperature-sensitive phenotypes on mutation to asparagine; N1869D (prp8-151, that suppress second-step defects in the 5'splice site, 3'splice site or branch point sequence map to the present Prp8 region); N1869D/S1970R (prp8-152, that suppress second-step defects in the 5'splice site, 3'splice site or branch point sequence map to the present Prp8 region); R1922G (prp8-D104); R1937A (failure of D1853A and R1937A mutants of scPrp8 to grow on 5-fluoroorotic acid plates, lethal mutation); R1937K (cell viability assay monitoring the effects of exchanging invariant Prp8 residues D1853, D1854, T1855, T1936 and R1937 as indicated. After selection of clones, the culture and serial dilutions are spotted and grown at the temperatures 16, 25, 30, and 37°C for 2 days); T1855A (cell viability assay monitoring the effects of exchanging invariant Prp8 residues D1853, D1854, T1855, T1936 and R1937 as indicated. After selection of clones, the culture and serial dilutions are spotted and grown at the temperatures 16, 25, 30, and 37°C for 2 days); T1936A (cell viability assay monitoring the effects of exchanging invariant Prp8 residues D1853, D1854, T1855, T1936 and R1937 as indicated. After selection of clones, the culture and serial dilutions are spotted and grown at the temperatures 16, 25, 30, and 37°C for 2 days); T1982A (prp8-153, that suppress second-step defects in the 5'splice site, 3'splice site or branch point sequence map to the present Prp8 region); T1982A, SA1966/7AG (prp8-154, that suppress second-step defects in the 5'splice site, 3'splice site or branch point sequence map to the present Prp8 region); T1982A,V1987A (prp8-155, that suppress second-step defects in the 5'splice site, 3'splice site or branch point sequence map to the present Prp8 region); V1870N (prp8-162, that suppress second-step defects in the 5'splice site, 3'splice site or branch point sequence map to the present Prp8 region); V1946A (prp8-D103)
Names used: Prp8; RNase H (domain of pre-mRNA-splicing factor 8, scPrp8)

Champoux, J.J.; Schultz, S.J. Ribonuclease H: properties, substrate specificity and roles in retroviral reverse transcription (2009), FEBS J., 276, 1506-1516.
Organisms: Avian sarcoma leukosis virus, Moloney murine leukemia virus, Human immunodeficiency virus 1
Protein: gag-pol (P03366) [Human immunodeficiency virus 1]
Natural substrates and products: 3 distinct cleavage modes are described for retroviral RNases H that are referred to as internal, DNA 3'-end-directed and RNA 5'-end-directed cleavages [Moloney murine leukemia virus]; 3 distinct cleavage modes have been described for retroviral RNases H that are referred to as internal, DNA 3'-end-directed and RNA 5'-end-directed cleavages [Avian sarcoma leukosis virus, Human immunodeficiency virus 1]; the reverse transcriptase-associated RNase H activity introduces nicks into the RNA strand that yield low molecular weight bands in urea-containing denaturing PAGE, which are visualized by fluorescence scanning. The p51 preparation does not yield detectable low-molecular-weight bands, indicating that the reverse transcriptase preparation is not contaminated with RNase activities of bacterial origin [Human immunodeficiency virus 1]
Substrates and products: DNA-RNA duplex + H2O -> ? [Human immunodeficiency virus 1]; DNA-RNA hybrid + H2O -> ? (3 distinct cleavage modes have been described for retroviral RNases H that are referred to as internal, DNA 3'-end-directed and RNA 5'-end-directed cleavages) [Avian sarcoma leukosis virus]; DNA-RNA hybrid + H2O -> ? (sequence preference for internal cleavage. 3 distinct cleavage modes are described for retroviral RNases H that are referred to as internal, DNA 3'-end-directed and RNA 5'-end-directed cleavages) [Moloney murine leukemia virus]
Metals and ions: Mg2+ [Avian sarcoma leukosis virus]; Mg2+ (four highly conserved acidic amino acids (Asp443, Glu478, Asp498 and Asp549) coordinate the binding of two Mg2+ ions) [Human immunodeficiency virus 1]; Mg2+ (four highly conserved acidic amino acids (Asp524, Glu562, Asp583 and Asp653) coordinate the binding of two Mg2+ ions) [Moloney murine leukemia virus]; Mn2+ [Moloney murine leukemia virus, Avian sarcoma leukosis virus, Human immunodeficiency virus 1]
Inhibitors (-): 5-nitrofuran-2-carboxylic acid adamantan-1-carbamoyl methyl ester [Human immunodeficiency virus 1]; 5-nitrofuran-2-carboxylic acid [[4-(4-bromophenyl)-thiazol-2-yl]-(tetrahydro-furan-2-yl-methyl)-carbamoyl] methyl ester (20-25 microM effectively inhibited HIV-1 replication) [Human immunodeficiency virus 1]; screening of 20000 small-molecular-weight compounds for RNase H inhibitors [Human immunodeficiency virus 1]
IC50: 0.0026 mM for 5-nitrofuran-2-carboxylic acid [[4-(4-bromophenyl)-thiazol-2-yl]-(tetrahydro-furan-2-yl-methyl)-carbamoyl] methyl ester (for the CRF01 A_E (93JPNH1) reverse transcriptase. pH 8.0, 37°C) [Human immunodeficiency virus 1]; 0.0038 mM for 5-nitrofuran-2-carboxylic acid adamantan-1-carbamoyl methyl ester (for the CRF01 A_E (93JPNH1) reverse transcriptase. pH 8.0, 37°C) [Human immunodeficiency virus 1]; 0.0265 mM for 5-nitrofuran-2-carboxylic acid adamantan-1-carbamoyl methyl ester (for the HIV-1 clade C (93IN101) reverse transcriptase. pH 8.0, 37°C) [Human immunodeficiency virus 1]; 0.0267 mM for 5-nitrofuran-2-carboxylic acid [[4-(4-bromophenyl)-thiazol-2-yl]-(tetrahydro-furan-2-yl-methyl)-carbamoyl] methyl ester (for clade B HIV-1LAI-derived reverse transcriptase-associated RNase H activity. pH 8.0, 37°C) [Human immunodeficiency virus 1]; 0.0296 mM for 5-nitrofuran-2-carboxylic acid adamantan-1-carbamoyl methyl ester (for clade B HIV-1LAI-derived reverse transcriptase-associated RNase H activity. pH 8.0, 37°C) [Human immunodeficiency virus 1]; 0.0322 mM for 5-nitrofuran-2-carboxylic acid [[4-(4-bromophenyl)-thiazol-2-yl]-(tetrahydro-furan-2-yl-methyl)-carbamoyl] methyl ester (for the HIV-1 clade C (93IN101) reverse transcriptase. pH 8.0, 37°C) [Human immunodeficiency virus 1]
Variants: isolated RNase H domain of Moloney murine leukemia virus reverse transcriptase is enzymatically active, but the activity is low and exhibits a greatly relaxed substrate specificity. Primer grip residue Tyr586 in Moloney murine leukemia virus reverse transcriptase appears to be a particularly important substrate contact residue because changes at this site profoundly affect both the RNase H activity and proper substrate recognition [Moloney murine leukemia virus]; the isolated HIV-1 RNase H domain is inactive, but the addition of various N-terminal extensions restores some RNase H activity. Changes at Trp266 and Phe61 in HIV-1 reverse transcriptase, both of which render the RNase H incapable of generating the polypurine tract (PPT) primer or removing the PPT primer once it has been extended primer grip residue Tyr501 in HIV-1 reverse transcriptase appears to be a particularly important substrate contact residue because changes at this site profoundly affect both the RNase H activity and proper substrate recognition [Human immunodeficiency virus 1]
Subunits: heterodimer [Human immunodeficiency virus 1]; heterodimer (RNase H domains found in the a subunit, also contains a C-terminal region) [Avian sarcoma leukosis virus]; monomer (RNase H domain occupies the C-terminal of the protein) [Moloney murine leukemia virus]
Molecular weight: 80000 Da [Moloney murine leukemia virus]
Application: drug development (RNase H activity associated with human immunodeficiency virus type 1 is an attractive target for an antiretroviral drug development) [Human immunodeficiency virus 1]
Names used: RNase H [Human immunodeficiency virus 1]; RNase H (retroviral reverse transcriptases possess both a DNA polymerase and an RNase H activity) [Moloney murine leukemia virus, Avian sarcoma leukosis virus, Human immunodeficiency virus 1]

Bochner, R.; Duvshani, A.; Adir, N.; Hizi, A. Mutagenesis of Gln294 of the reverse transcriptase of human immunodeficiency virus type-2 and its effects on the ribonuclease H activity (2008), FEBS Lett., 582, 2799-2805.
Organisms: Human immunodeficiency virus 1, Human immunodeficiency virus 2
Natural substrates and products: RNA cleavage in the RNA-DNA hybrids by the various mutant HIV-2 reverse transcriptases, in comparison to the wild-type HIV-1 and HIV-2 reverse transcriptases [Human immunodeficiency virus 1, Human immunodeficiency virus 2]
Variants: mutagenesis of Gln294 of the reverse transcriptase to find out how various amino acids, other that Gln and Pro at position 294 of HIV-2 reverse transcriptase affect the enzyme's RNase H activity. All modifications of HIV-2 reverse transcriptase Gln294 lead to an increase of the RNase H activity of the enzyme relative to the wild-type and also support the observations that residue 294 in the p54 subunit is the major contributor to the level of this activity in HIV-2 reverse transcriptase [Human immunodeficiency virus 2]; Q294A (6.6fold RNase H activity compared to wild-type) [Human immunodeficiency virus 2]; Q294C (9.2fold RNase H activity compared to wild-type) [Human immunodeficiency virus 2]; Q294E (4.0fold RNase H activity compared to wild-type) [Human immunodeficiency virus 2]; Q294H (4.2fold RNase H activity compared to wild-type) [Human immunodeficiency virus 2]; Q294M (4.3fold RNase H activity compared to wild-type) [Human immunodeficiency virus 2]; Q294N (4.9fold RNase H activity compared to wild-type) [Human immunodeficiency virus 2]; Q294P (5.1fold RNase H activity compared to wild-type) [Human immunodeficiency virus 2]; Q294Q/Q294R (4.2fold RNase H activity compared to wild-type, Gln294 is modified in p54subunit, Q in p68, R in p54) [Human immunodeficiency virus 2]; Q294R (4.8fold RNase H activity compared to wild-type) [Human immunodeficiency virus 2]; Q294S (6.9fold RNase H activity compared to wild-type) [Human immunodeficiency virus 2]; Q294W (5.1fold RNase H activity compared to wild-type) [Human immunodeficiency virus 2]; Q294Y (4.8fold RNase H activity compared to wild-type) [Human immunodeficiency virus 2]
Subunits: heterodimer [Human immunodeficiency virus 2]
Cloning: expressed in Escherichia coli with 6-histidine tags [Human immunodeficiency virus 1, Human immunodeficiency virus 2]
Purification: affinity chromatography using Ni-Agarose to enrich for the histidines-tagged proteins and the reverse transcriptase-containing fractions are further purified by carboxyl-methyl Sepharose ion exchange chromatography [Human immunodeficiency virus 1, Human immunodeficiency virus 2]
Names used: ribonuclease H [Human immunodeficiency virus 1, Human immunodeficiency virus 2]; RNase H (reverse transcriptase domain) [Human immunodeficiency virus 1, Human immunodeficiency virus 2]